Pathway: spermidine biosynthesis
Organism: Buchnera aphidicola subsp. Schizaphis graminum (strain Sg)

Class: Amine and polyamine biosynthesis

Sub-pathway: spermidine from putrescine
Step 1 of 1: Polyamine aminopropyltransferase, gene speE (BUsg_203), UniProt Q8K9T5, EC 2.5.1.16
  S-adenosyl 3-(methylsulfanyl)propylamine + putrescine = S-methyl-5'-thioadenosine + spermidine + H(+) [RHEA:12721]
  Location: Cytoplasm
  Function: Catalyzes the irreversible transfer of a propylamine group from the amino donor S-adenosylmethioninamine (decarboxy-AdoMet) to putrescine (1,4-diaminobutane) to yield spermidine.
  Evidence for the pathway: by sequence model
